# Col4a2
Organism: Mus musculus
Protein name: Collagen alpha-2(IV) chain

Receptors in cell-cell communication lists:
Cd93 (Complement component C1q receptor): listed by Baccin 2020, Cain 2020, CellTalkDB, LIANA mouse consensus, OmniPath ligrecextra, Skelly 2018; ecm ligand; curators' verdict: correct; PMID 1377218
Sdc1 (Syndecan-1): listed by CellChatDB v2, LIANA mouse consensus, OmniPath ligrecextra; COLLAGEN signalling; ecm-receptor; KEGG: mmu04512; stimulation
Adgrg6 (Adhesion G protein-coupled receptor G6): listed by CellChatDB v2, ConnectomeDB2025; ADGRG signalling; cell-cell contact; inferred from the human pair; PMID 31462748, 25118328
Cd44 (CD44 antigen): listed by CellChatDB v2, LIANA mouse consensus; COLLAGEN signalling; ecm-receptor; KEGG: mmu04512
Gp6 (Platelet glycoprotein VI): listed by CellChatDB v2, LIANA mouse consensus; COLLAGEN signalling; ecm-receptor; KEGG: mmu04512
Itga1+Itgb1: listed by CellChatDB v2, LIANA mouse consensus; COLLAGEN signalling; ecm-receptor; KEGG: mmu04512
Itga10+Itgb1: listed by CellChatDB v2, LIANA mouse consensus; COLLAGEN signalling; ecm-receptor; KEGG: mmu04512
Itga11+Itgb1: listed by CellChatDB v2, LIANA mouse consensus; COLLAGEN signalling; ecm-receptor; KEGG: mmu04512
Itga2+Itgb1: listed by CellChatDB v2, LIANA mouse consensus; COLLAGEN signalling; ecm-receptor; KEGG: mmu04512
Itga3+Itgb1: listed by CellChatDB v2, LIANA mouse consensus; COLLAGEN signalling; ecm-receptor; KEGG: mmu04512
Itga9+Itgb1: listed by CellChatDB v2, LIANA mouse consensus; COLLAGEN signalling; ecm-receptor; KEGG: mmu04512
Itgav+Itgb8: listed by CellChatDB v2, LIANA mouse consensus; COLLAGEN signalling; ecm-receptor; KEGG: mmu04512
Itgb1 (Integrin beta-1): listed by CellTalkDB, ConnectomeDB2025; inferred from the human pair; PMID 9669995, 10381815, 12123670
Itgb3 (Integrin beta-3): listed by LIANA mouse consensus, OmniPath ligrecextra; stimulation; PMID 32196115
Sdc4 (Syndecan-4): listed by CellChatDB v2, OmniPath ligrecextra; COLLAGEN signalling; ecm-receptor; KEGG: mmu04512; stimulation
A0A338P795: listed by OmniPath ligrecextra; stimulation; PMID 32196115
A0A571BEJ4: listed by OmniPath ligrecextra; PMID 31462748, 25118328, 28968187
A2APM2: listed by OmniPath ligrecextra; stimulation
Ddr1 (Epithelial discoidin domain-containing receptor 1): listed by ConnectomeDB2025; inferred from the human pair; PMID 9659900
Ddr2 (Discoidin domain-containing receptor 2): listed by ConnectomeDB2025; inferred from the human pair; PMID 9659900
Itga2 (Integrin alpha-2): listed by ConnectomeDB2025; inferred from the human pair; PMID 10381815, 12123670
Itgb5 (Integrin beta-5): listed by LIANA mouse consensus